A drug

[Properties]
  Formula: C13H18O2. C6H14N2O2
  Exact mass: 352.2362
  Mol weight: 352.47

[Efficacy]
  Anti-inflammatory, COX inhibitor

[Diseases]
  Patent ductus arteriosus

[Targets]
  PTGS1 (COX1)
  PTGS2 (COX2)

[Pathways of the targets]
  Arachidonic acid metabolism (hsa00590)

[Metabolism]
  Enzyme: CYP2C9

[Class]
  Anti-inflammatory
  DG01504  Nonsteroidal anti-inflammatory drug (NSAID)
  DG01908  Anti-inflammatory drug, propionic acid derivative
  Metabolizing enzyme substrate
  DG01642  CYP2C9 substrate

This drug is Ibuprofen lysine (USAN).
KEGG drug D06606
Also called: Ibuprofen L-lysine (JAN); Solufenum; Neoprofen (TN)

[Classification]
  Anatomical Therapeutic Chemical (ATC) classification > C CARDIOVASCULAR SYSTEM > C01 CARDIAC THERAPY > C01E OTHER CARDIAC PREPARATIONS > C01EB Other cardiac preparations > C01EB16 Ibuprofen
  Anatomical Therapeutic Chemical (ATC) classification > G GENITO URINARY SYSTEM AND SEX HORMONES > G02 OTHER GYNECOLOGICALS > G02C OTHER GYNECOLOGICALS > G02CC Antiinflammatory products for vaginal administration > G02CC01 Ibuprofen
  Anatomical Therapeutic Chemical (ATC) classification > M MUSCULO-SKELETAL SYSTEM > M01 ANTIINFLAMMATORY AND ANTIRHEUMATIC PRODUCTS > M01A ANTIINFLAMMATORY AND ANTIRHEUMATIC PRODUCTS, NON-STEROIDS > M01AE Propionic acid derivatives > M01AE01 Ibuprofen
  Anatomical Therapeutic Chemical (ATC) classification > M MUSCULO-SKELETAL SYSTEM > M02 TOPICAL PRODUCTS FOR JOINT AND MUSCULAR PAIN > M02A TOPICAL PRODUCTS FOR JOINT AND MUSCULAR PAIN > M02AA Antiinflammatory preparations, non-steroids for topical use > M02AA13 Ibuprofen
  Anatomical Therapeutic Chemical (ATC) classification > R RESPIRATORY SYSTEM > R02 THROAT PREPARATIONS > R02A THROAT PREPARATIONS > R02AX Other throat preparations > R02AX02 Ibuprofen
  USP drug classification > Analgesics > Nonsteroidal Anti-inflammatory Drugs > Ibuprofen
  Therapeutic category of drugs in Japan > 2  Agents affecting individual organs > 21  Cardiovascular agents > 219  Miscellaneous > 2190  Miscellaneous
  Drug groups > Anti-inflammatory > DG01504  Nonsteroidal anti-inflammatory drug (NSAID) > DG01908  Anti-inflammatory drug, propionic acid derivative > DG00245  Ibuprofen
  Drug groups > Metabolizing enzyme substrate > DG01642  CYP2C9 substrate > DG00245  Ibuprofen
  Drug classes > Anti-inflammatory > DG01504  Nonsteroidal anti-inflammatory drug (NSAID)
  Target-based classification of drugs > Enzymes > Oxidoreductases (EC1) > Prostaglandin synthase > PTGS1 (COX1)
  Target-based classification of drugs > Enzymes > Oxidoreductases (EC1) > Prostaglandin synthase > PTGS2 (COX2)
  New drug approvals in Japan [br08318.html] > Drugs with new active ingredients
  Drug metabolizing enzymes and transporters [br08309.html] > Drug metabolizing enzymes

[Comment]
  Propionic acid derivative
  Therapeutic category: 2190
  ATC code: C01EB16 G02CC01 M01AE01 M02AA13 R02AX02
  Chemical structure group: DG00245
  Product (DG00245): D00126<JP/US> D01122<JP> D06606<JP/US>

[Cross-references]
  CAS: 57469-77-9
  PubChem: 47208257
  LigandBox: D06606
  NIKKAJI: J300.133D
